Anaplerotic in an organism that the file does not name
Subsystem of OptFlux repository model iJK849, a genome-scale metabolic model of an organism that the file does not name. It holds 2 reactions.

1. pyruvate carboxylase (PYC2)
   ATP C10H12N5O13P3 + pyr + hco3 -> ADP C10H12N5O10P2 + Phosphate + oxaloacet + 2 H+  (compartment p)

2. pyruvate carboxylase (PYC1)
   ATP C10H12N5O13P3 + pyr + hco3 + H+ -> ADP C10H12N5O10P2 + Phosphate + oxaloacet  (mitochondrion)